A KEGG ortholog group

## Pathways
  Homologous recombination (map03440)
  Fanconi anemia pathway (map03460)

## Diseases
  Fanconi anemia (H00238)
  Familial breast-ovarian cancer (H02531)

## Functional classification
  KEGG Orthology (KO) > Brite Hierarchies > Protein families: genetic information processing > DNA repair and recombination proteins
  DNA repair and recombination proteins > Eukaryotic type > DSBR (double strand breaks repair) > HR (homologous recombination) > RecA family proteins
  DNA repair and recombination proteins > Eukaryotic type > DSBR (double strand breaks repair) > FA (Fanconi anemia) pathway > Other FA pathway factors

The ortholog described above: RAD51-like protein 2
KEGG ortholog K10870
Symbol: RAD51L2, RAD51C

## Genes in model organisms
  Homo sapiens (human): RAD51C
  Mus musculus (house mouse): Rad51c
  Drosophila melanogaster (fruit fly): spn-D
  Arabidopsis thaliana (thale cress): RAD51C
  Rattus norvegicus (rat): Rad51c
  Danio rerio (zebrafish): rad51c
  Oryza sativa japonica (Japanese rice): 4323853

## References
  Somyajit K et al. RAD51C: a novel cancer susceptibility gene is linked to Fanconi anemia and breast cancer. Carcinogenesis 31:2031-8 (2010) doi:10.1093/carcin/bgq210
  Liu Y et al. RAD51C is required for Holliday junction processing in mammalian cells. Science 303:243-6 (2004) doi:10.1126/science.1093037
